Ortholog: endothelial-specific receptor tyrosine kinase
KEGG ortholog K05121
Symbol: TEK, TIE2, CD202
EC: 2.7.10.1

Pathways:
* MAPK signaling pathway (map04010)
* Ras signaling pathway (map04014)
* Rap1 signaling pathway (map04015)
* HIF-1 signaling pathway (map04066)
* PI3K-Akt signaling pathway (map04151)
* Rheumatoid arthritis (map05323)

Diseases:
* Venous malformations (H00531)
* Primary congenital glaucoma (H01203)
* Cutaneous and mucosal venous malformation (H02044)

Functional classification:
* KEGG Orthology (KO) > Brite Hierarchies > Protein families: metabolism > Protein kinases
* KEGG Orthology (KO) > Brite Hierarchies > Protein families: signaling and cellular processes > CD molecules
* Enzymes > 2. Transferases > 2.7  Transferring phosphorus-containing groups > 2.7.10  Protein-tyrosine kinases > 2.7.10.1  receptor protein-tyrosine kinase
* Protein kinases > Receptor tyrosine kinases (RTK) > TIE family
* CD molecules > Proteins

Genes in model organisms:
* Homo sapiens (human): TEK
* Mus musculus (house mouse): Tek
* Rattus norvegicus (rat): Tek
* Danio rerio (zebrafish): tek

References:
* Ziegler SF et al. Molecular cloning and characterization of a novel receptor protein tyrosine kinase from human placenta. Oncogene 8:663-70 (1993) PMID:8382358
* Puri MC and Bernstein A. Requirement for the TIE family of receptor tyrosine kinases in adult but not fetal hematopoiesis. Proc Natl Acad Sci U S A 100:12753-8 (2003) doi:10.1073/pnas.2133552100
